Orbital fibroblasts (OFs) in acute and chronic TED
Teprotumumab for the treatment of chronic thyroid eye disease. Shoaib Ugradar, et al. Eye (Lond). 2022 Aug;36(8):1553-1559. PMC9307784, F4

The IGF-1R is overexpressed on OFs in the acute and chronic phase. In the acute phase, activation of the IGF-1R/TSHR pathway leads to proliferation of inflammatory cytokines, production of hyaluronan and other extracellular matrix proteins and differentiation into adipocytes or myofibroblasts, resulting in tissue expansion. In the chronic phase, the overexpression of IGF-1R on OFs persists and maintains tissue expansion. RANTES regulated upon activation, normal T cell expressed, and secreted, also known as CCL5, HA hyaluronic acid, GAGs Glycosaminoglycans.

Possible Homo sapiens genes, matched automatically to the figure's text: CD40, IGF1R, TSHR
